EC 2.7.7.27: glucose-1-phosphate adenylyltransferase (BRENDA) (part 15 of 15)
Reaction: ATP + alpha-D-glucose 1-phosphate = diphosphate + ADP-glucose

Protein in Escherichia coli ER2566: studied in [Hwang 2007]

Protein in Nostoc sp. PCC 7120: glgC (P30521) [Kuhn 2013]

References:
[Hwang 2007] Hwang, S.K.; Hamada, S.; Okita, T.W. Catalytic implications of the higher plant ADP-glucose pyrophosphorylase large subunit (2007), Phytochemistry, 68, 464-477.
[Kuhn 2013] Kuhn, M.; Figueroa, C.; Iglesias, A.; Ballicora, M. The ancestral activation promiscuity of ADP-glucose pyrophosphorylases from oxygenic photosynthetic organisms (2013), BMC Evol. Biol., 13, 51.